# Intermittent Maple Syrup Urine Disease
Organism: Homo sapiens
Source: DisGeNet, disease

Members (5):
BCAT2, BCKDHA, BCKDHB, DBT, PPM1K